Gene cluster studied by experiment.
Organism: uncultured bacterium
Genome: LT674128, 328-43016
Loci: SIP56396.1-SIP56429.1
Evidence: fosmid library screen, enzyme activity assay, thin layer chromatography
PMID: 28091525

Genes in order:

SIP56396.1, 329-1504 (-): transporter, TC 2.A.1.36.3
SIP56397.1, 1912-3612 (+): transcription factor, HTH_AraC,HTH_AraC,DBD-SUPERFAMILY + 0036286,DBD-SUPERFAMILY + 0035607
SIP56398.1, 3777-5171 (-): tRNA modification GTPase MnmE
SIP56399.1, 5451-6329 (-): Purine nucleoside phosphorylase DeoD-type
SIP56400.1, 6424-7425 (-): SigmaW regulon antibacterial
SIP56401.1, 7477-7947 (-): hypothetical protein
SIP56402.1, 7956-9386 (-): signal transduction protein, TPR_2
SIP56403.1, 9553-10302 (+): tRNA 2-thiocytidine biosynthesis protein TtcA
SIP56404.1, 10324-10692 (+): transporter, TC 2.A.7.34.3
SIP56405.1, 10714-11730 (-): Thiamine biosynthesis lipoprotein ApbE precursor
SIP56406.1, 11757-12335 (-): transporter, TC 2.A.107.1.2
SIP56407.1, 12343-13125 (-): hypothetical protein
SIP56408.1, 13079-13564 (-): hypothetical protein
SIP56409.1, 13567-14520 (-): CAZyme, GT2
SIP56410.1, 14576-15121 (-): hypothetical protein
SIP56411.1, 15817-18768 (+): transcription factor, GerE
SIP56412.1, 19059-22211 (+): transporter, TC 1.B.14.6.1
SIP56413.1, 22230-23825 (+): SusD family protein
SIP56414.1, 23899-24108 (+): hypothetical protein
SIP56415.1, 24194-25138 (+): CAZyme, GH16_3
SIP56416.1, 25228-26520 (+): CAZyme, GH158
SIP56417.1, 26532-28775 (+): CAZyme, GH3
SIP56418.1, 28879-30168 (-): Enolase
SIP56419.1, 30233-30901 (-): Pentapeptide repeats (8 copies)
SIP56420.1, 30915-31292 (-): transporter, TC 1.A.43.1.1
SIP56421.1, 32018-32503 (+): hypothetical protein
SIP56422.1, 32731-34884 (+): CAZyme, GH97
SIP56423.1, 35090-36031 (+): signal transduction protein, Fer4
SIP56424.1, 36035-36841 (-): transcription factor, HTH_AraC,DBD-SUPERFAMILY + 0035607
SIP56425.1, 37013-38425 (+): signal transduction protein, Pribosyltran
SIP56426.1, 38622-39845 (+): Peptidase T
SIP56427.1, 39877-40965 (+): Aminomethyltransferase
SIP56428.1, 41057-42583 (-): Protease HtpX
SIP56429.1, 42765-43016 (-): 50S ribosomal protein L31 type B

Name of this entry: xylan degradation locus of uncultured bacterium (PUL0338).